triacsin C
Rattus norvegicus, Comparative Toxicogenomics Database, MeSH C034613

Triacsin C results in decreased activity of protein:
- Acsl1, Acsl4 (PMID 11319222)

Effects on cell and tissue processes:
- triacsin C results in decreased long-chain fatty acid metabolic process, in Liver, Hepatocytes, Cells, Cultured (PMID 32738331)
- [triacsin C results in decreased long-chain fatty acid metabolic process] which results in decreased metabolism of Acyl Coenzyme A, in Liver, Hepatocytes, Cells, Cultured (PMID 32738331)
- triacsin C inhibits the reaction [Oleic Acid results in increased positive regulation of sequestering of triglyceride], in Liver, Hepatocytes, Cells, Cultured (PMID 32738331)
